Malathion
Sparus aurata, Comparative Toxicogenomics Database, MeSH D008294

Malathion results in increased oxidation of protein:
- SOD1 (PMID 8548864)

Malathion results in decreased activity of protein:
- SOD2 (PMID 8548864)
